MNXR166838: reaction in the MetaNetX namespace

Reaction: (9Z)-octadecenoyl-CoA (MNXM1364155) + 1-hexadecanoyl-sn-glycero-3-phosphate (MNXM732965) = CoA (MNXM727276) + 1-hexadecanoyl-2-(9Z-octadecenoyl)-sn-glycero-3-phosphate (MNXM739325)
Mass and charge balanced.
Compounds:
- (9Z)-octadecenoyl-CoA (MNXM1364155; chebi:57387), C39H64N7O17P3S, charge -4, SMILES CCCCCCCC/C=C\CCCCCCCC(=O)SCCNC(=O)CCNC(=O)[C@H](O)C(C)(C)COP(=O)([O-])OP(=O)([O-])OC[C@H]1O[C@@H](N2C=NC3=C2N=CN=C3N)[C@H](O)[C@@H]1OP(=O)([O-])[O-]
- 1-hexadecanoyl-sn-glycero-3-phosphate (MNXM732965; chebi:57518), C19H37O7P, charge -2, SMILES CCCCCCCCCCCCCCCC(=O)OC[C@@H](O)COP(=O)([O-])[O-]
- CoA (MNXM727276; chebi:57287), C21H32N7O16P3S, charge -4, SMILES CC(C)(COP(=O)([O-])OP(=O)([O-])OC[C@H]1O[C@@H](N2C=NC3=C2N=CN=C3N)[C@H](O)[C@@H]1OP(=O)([O-])[O-])[C@@H](O)C(=O)NCCC(=O)NCCS
- 1-hexadecanoyl-2-(9Z-octadecenoyl)-sn-glycero-3-phosphate (MNXM739325; chebi:64839), C37H69O8P, charge -2, SMILES CCCCCCCC/C=C\CCCCCCCC(=O)O[C@H](COC(=O)CCCCCCCCCCCCCCC)COP(=O)([O-])[O-]

The same reaction in each source database:
- Rhea 33187: 1-hexadecanoyl-sn-glycero-3-phosphate + (9Z)-octadecenoyl-CoA = 1-hexadecanoyl-2-(9Z-octadecenoyl)-sn-glycero-3-phosphate + CoA
